Curated chemical-gene interactions, Comparative Toxicogenomics Database
Organism: Homo sapiens

The compound results in increased expression of mRNA:
- HMOX1 (PMID 25645596)

The compound results in increased expression of protein:
- HMOX1 (PMID 25645596)

The compound affects the localization of protein:
- HSF1 (PMID 25645596)

Interactions in context:
- 2-phenylacetylenesulfonamide inhibits the reaction [the compound inhibits the reaction [Ethanol results in increased cleavage of CASP3 protein]] (PMID 25645596)
- the compound inhibits the reaction [Ethanol results in increased cleavage of CASP3 protein] (PMID 25645596)
- the compound promotes the reaction [2-tert-butylhydroquinone inhibits the reaction [Ethanol results in increased cleavage of CASP3 protein]] (PMID 25645596)
- tin protoporphyrin IX inhibits the reaction [the compound inhibits the reaction [Ethanol results in increased cleavage of CASP3 protein]] (PMID 25645596)
- the compound inhibits the reaction [Glucose results in decreased activity of CAT protein] (PMID 37586544)
- the compound inhibits the reaction [KEAP1 protein binds to CUL3 protein binds to RBX1 protein] (PMID 25645596)
- the compound inhibits the reaction [Glucose results in increased secretion of GPT protein] (PMID 37586544)
- geldanamycin inhibits the reaction [the compound results in increased expression of HMOX1 mRNA] (PMID 25645596)
- geldanamycin inhibits the reaction [the compound results in increased expression of HMOX1 protein] (PMID 25645596)
- the compound inhibits the reaction [Glucose results in decreased expression of HMOX1 mRNA] (PMID 37586544)
- the compound inhibits the reaction [Glucose results in decreased expression of HMOX1 protein] (PMID 37586544)
- 2-phenylacetylenesulfonamide inhibits the reaction [the compound promotes the reaction [HSF1 protein binds to STUB1 protein]] (PMID 25645596)
- geldanamycin inhibits the reaction [the compound promotes the reaction [HSF1 protein binds to STUB1 protein]] (PMID 25645596)
- N2-(1H-indazole-5-yl)-N6-methyl-3-nitropyridine-2,6-diamine inhibits the reaction [the compound promotes the reaction [HSF1 protein binds to STUB1 protein]] (PMID 25645596)
- the compound promotes the reaction [HSF1 protein binds to STUB1 protein] (PMID 25645596)
- the compound inhibits the reaction [Glucose results in increased expression of KEAP1 mRNA] (PMID 37586544)
- the compound inhibits the reaction [Glucose results in increased expression of KEAP1 protein] (PMID 37586544)
- the compound inhibits the reaction [KEAP1 protein binds to NFE2L2 protein] (PMID 25645596)
- the compound affects the localization of and results in increased activity of NFE2L2 protein (PMID 25645596)
- the compound inhibits the reaction [Glucose results in decreased expression of NFE2L2 mRNA] (PMID 37586544)
- the compound inhibits the reaction [Glucose results in decreased expression of NFE2L2 protein] (PMID 37586544)
- the compound results in decreased ubiquitination of and results in decreased degradation of NFE2L2 protein (PMID 25645596)
- the compound inhibits the reaction [Glucose results in decreased expression of NQO1 mRNA] (PMID 37586544)
- the compound inhibits the reaction [Glucose results in decreased expression of NQO1 protein] (PMID 37586544)

Effects on cell and tissue processes:
- the compound inhibits the reaction [Glucose results in decreased cellular metabolic process], in Hepatocytes, Cell Line (PMID 37586544)
- the compound inhibits the reaction [[Glucose results in increased detection of oxidative stress] which results in increased abundance of Reactive Oxygen Species], in Hepatocytes, Cell Line, Intracellular Space (PMID 37586544)
- the compound inhibits the reaction [[Glucose results in increased detection of oxidative stress] which results in increased secretion of GPT protein], in Hepatocytes, Cell Line (PMID 37586544)
- the compound inhibits the reaction [[Glucose results in increased detection of oxidative stress] which results in increased secretion of Malondialdehyde], in Hepatocytes, Cell Line (PMID 37586544)
- 2-phenylacetylenesulfonamide inhibits the reaction [the compound inhibits the reaction [Ethanol results in decreased glutathione metabolic process]], in Hepatocytes, Cell Line (PMID 25645596)
- 2-phenylacetylenesulfonamide inhibits the reaction [the compound inhibits the reaction [[Ethanol results in decreased glutathione metabolic process] which results in decreased abundance of Glutathione]], in Hepatocytes, Cell Line (PMID 25645596)
- the compound inhibits the reaction [Ethanol results in decreased glutathione metabolic process], in Hepatocytes, Cell Line (PMID 25645596)
- the compound inhibits the reaction [[Ethanol results in decreased glutathione metabolic process] which results in decreased abundance of Glutathione], in Hepatocytes, Cell Line (PMID 25645596)
- tin protoporphyrin IX inhibits the reaction [the compound inhibits the reaction [Ethanol results in decreased glutathione metabolic process]], in Hepatocytes, Cell Line (PMID 25645596)
- tin protoporphyrin IX inhibits the reaction [the compound inhibits the reaction [[Ethanol results in decreased glutathione metabolic process] which results in decreased abundance of Glutathione]], in Hepatocytes, Cell Line (PMID 25645596)
- the compound inhibits the reaction [Glucose results in decreased glutathione peroxidase activity], in Hepatocytes, Cell Line, Intracellular Space (PMID 37586544)
- 2-phenylacetylenesulfonamide inhibits the reaction [the compound inhibits the reaction [Ethanol results in increased lipid oxidation]], in Hepatocytes, Cell Line (PMID 25645596)
- the compound inhibits the reaction [Ethanol results in increased lipid oxidation], in Hepatocytes, Cell Line (PMID 25645596)
- tin protoporphyrin IX inhibits the reaction [the compound inhibits the reaction [Ethanol results in increased lipid oxidation]], in Hepatocytes, Cell Line (PMID 25645596)
- 2-phenylacetylenesulfonamide inhibits the reaction [the compound inhibits the reaction [Ethanol results in increased positive regulation of apoptotic process]], in Hepatocytes, Cell Line (PMID 25645596)
- the compound inhibits the reaction [Ethanol results in increased positive regulation of apoptotic process], in Hepatocytes, Cell Line (PMID 25645596)
- the compound promotes the reaction [2-tert-butylhydroquinone inhibits the reaction [Ethanol results in increased positive regulation of apoptotic process]], in Hepatocytes, Cell Line (PMID 25645596)
- tin protoporphyrin IX inhibits the reaction [the compound inhibits the reaction [Ethanol results in increased positive regulation of apoptotic process]], in Hepatocytes, Cell Line (PMID 25645596)
- 2-phenylacetylenesulfonamide inhibits the reaction [the compound inhibits the reaction [Ethanol results in increased positive regulation of reactive oxygen species biosynthetic process]], in Hepatocytes, Cell Line (PMID 25645596)
- the compound inhibits the reaction [Ethanol results in increased positive regulation of reactive oxygen species biosynthetic process], in Hepatocytes, Cell Line (PMID 25645596)
- tin protoporphyrin IX inhibits the reaction [the compound inhibits the reaction [Ethanol results in increased positive regulation of reactive oxygen species biosynthetic process]], in Hepatocytes, Cell Line (PMID 25645596)
- the compound inhibits the reaction [Glucose affects regulation of mitochondrial membrane potential], in Hepatocytes, Cell Line (PMID 37586544)
- the compound inhibits the reaction [Glucose results in decreased superoxide dismutase activity], in Hepatocytes, Cell Line, Intracellular Space (PMID 37586544)

Compound: solanesol (MeSH C017719)
